Participants:
- adenosine 3',5'-bisphosphate [adenosine 3',5'-bismonophosphate(4−)] (inside): CHEBI:58343; formula C10H11N5O10P2, charge -4; SMILES Nc1ncnc2c1ncn2[C@@H]1O[C@H](COP(=O)([O-])[O-])[C@@H](OP(=O)([O-])[O-])[C@H]1O
- AMP [adenosine 5'-monophosphate(2−)] (outside): CHEBI:456215; formula C10H12N5O7P, charge -2; SMILES Nc1ncnc2c1ncn2[C@@H]1O[C@H](COP(=O)([O-])[O-])[C@@H](O)[C@H]1O
- adenosine 3',5'-bisphosphate [adenosine 3',5'-bismonophosphate(4−)] (outside): CHEBI:58343; formula C10H11N5O10P2, charge -4; SMILES Nc1ncnc2c1ncn2[C@@H]1O[C@H](COP(=O)([O-])[O-])[C@@H](OP(=O)([O-])[O-])[C@H]1O
- AMP [adenosine 5'-monophosphate(2−)] (inside): CHEBI:456215; formula C10H12N5O7P, charge -2; SMILES Nc1ncnc2c1ncn2[C@@H]1O[C@H](COP(=O)([O-])[O-])[C@@H](O)[C@H]1O
Reaction SMILES (left to right): NC1=NC=NC2=C1N=CN2[C@@H]1O[C@H](COP(=O)([O-])[O-])[C@@H](OP(=O)([O-])[O-])[C@H]1O.NC1=NC=NC2=C1N=CN2[C@@H]1O[C@H](COP(=O)([O-])[O-])[C@@H](O)[C@H]1O>>NC1=NC=NC2=C1N=CN2[C@@H]1O[C@H](COP(=O)([O-])[O-])[C@@H](OP(=O)([O-])[O-])[C@H]1O.NC1=NC=NC2=C1N=CN2[C@@H]1O[C@H](COP(=O)([O-])[O-])[C@@H](O)[C@H]1O
Status: approved, transport across a membrane, chemically balanced.

Enzymes curated in Swiss-Prot (2 proteins, 2 organisms):
- Homo sapiens (Human): SLC25A17, Peroxisomal membrane protein PMP34 (O43808; experimental; PMID:22185573)
- Mus musculus (Mouse): Slc25a17, Peroxisomal membrane protein PMP34 (O70579; by similarity)

Literature: PMID:22185573

These participants make up RHEA:73451: adenosine 3',5'-bisphosphate(in) + AMP(out) = adenosine 3',5'-bisphosphate(out) + AMP(in)
Comment: According to PMID:22185573, it is not clear if the antiporter activity is affected by the membrane potential or by the proton electrochemical gradient. Private comments:
